Organism: Homo sapiens
Source: CancerGeneCensus, translocation partner

Members (388):
A1CF, ACVR1, ACVR1B, ACVR2A, AKT1, AKT2, AKT3, AMER1, ANK1, APC, APOBEC3B, AR, ARAF, ARHGAP35, ARHGAP5, ARHGEF10, ARHGEF10L, ARID1B, ARID2, ASPM, ASXL1, ASXL2, ATM, ATP1A1, ATP2B3, ATR, ATRX, AXIN1, AXIN2, B2M, BAP1, BARD1, BAX, BAZ1A, BCL2L12, BCL9L, BCLAF1, BCORL1, BLM, BMP5, BMPR1A, BRCA1, BRCA2, BRIP1, BTG2, BTK, BUB1B, CACNA1D, CALR, CARD11
CASP3, CASP8, CASP9, CBLB, CBLC, CCNC, CCNE1, CCR4, CCR7, CD209, CD28, CD79A, CD79B, CDC73, CDH1, CDH10, CDH17, CDK12, CDK4, CDKN1A, CDKN1B, CDKN2A, CDKN2C, CEBPA, CHD2, CHD4, CHEK2, CHST11, CNBD1, CNOT3, CNTNAP2, CPEB3, CRNKL1, CSF1R, CSF3R, CSMD3, CTCF, CTNNA2, CTNND1, CTNND2, CUL3, CXCR4, CYLD, CYP2C8, CYSLTR2, DAXX, DCAF12L2, DCC, DDB2, DDR2
DDX3X, DGCR8, DICER1, DNM2, DNMT3A, DROSHA, ECT2L, EED, EGFR, EIF1AX, ELF3, EPAS1, EPHA3, EPHA7, ERBB2, ERBB3, ERBB4, ERCC2, ERCC3, ERCC4, ERCC5, ESR1, ETNK1, EXT1, EXT2, EZH2, FADD, FAM135B, FAM47C, FANCA, FANCC, FANCD2, FANCE, FANCF, FANCG, FAS, FAT1, FAT3, FAT4, FBLN2, FBXO11, FBXW7, FEN1, FES, FGFR2, FGFR4, FH, FKBP9, FLCN, FLNA
FLT3, FLT4, FOXA1, FOXL2, FOXR1, FUBP1, GATA1, GATA2, GATA3, GLI1, GNA11, GNAQ, GNAS, GOLPH3, GPC3, GPC5, GRIN2A, GRM3, GSK3B, GTF2I, H3-3A, H3C11, HIF1A, HNF1A, HRAS, ID3, IDH1, IDH2, IGF2BP2, IKBKB, IL6ST, IL7R, ISX, ITGAV, JAK1, JAK3, JUN, KAT7, KCNJ5, KDM5C, KDM6A, KDR, KEAP1, KIT, KLF4, KLF6, KMT2C, KMT2D, KNSTRN, KRAS
LARP4B, LATS1, LATS2, LEF1, LEPROTL1, LRP1B, LZTR1, MACC1, MAP2K1, MAP2K2, MAP2K4, MAP3K1, MAP3K13, MAPK1, MAX, MB21D2, MDM2, MDM4, MED12, MEN1, MET, MGMT, MITF, MLH1, MPL, MSH2, MSH6, MTOR, MUC16, MUC4, MUC6, MUTYH, MYCL, MYCN, MYD88, MYOD1, N4BP2, NBN, NCOR1, NCOR2, NF1, NF2, NFE2L2, NFKBIE, NKX2-1, NOTCH2, NR2F2, NRAS, NT5C2, NTHL1
PABPC1, PALB2, PBRM1, PCBP1, PHF6, PHOX2B, PIK3CA, PIK3CB, PIK3R1, PIK3R2, PIK3R3, PLCG1, PMS1, PMS2, POLD1, POLE, POLG, POLQ, POLR2A, POT1, PPM1D, PPP2R1A, PPP6C, PRDM1, PRDM2, PREX2, PRF1, PRKCB, PRPF40B, PTCH1, PTEN, PTK6, PTPN11, PTPN13, PTPN6, PTPRB, PTPRC, PTPRD, PTPRT, RAC1, RAD17, RAD21, RAD50, RAD51C, RAD51D, RAP1B, RASA1, RB1, RBM10, RECQL4
REL, RFWD3, RGPD3, RGS7, RHOA, RICTOR, RNF43, ROBO2, ROCK1, RPL10, RPL5, RRAS2, RXRA, SALL4, SBDS, SDHA, SDHAF2, SDHB, SDHC, SDHD, SETD1B, SETD2, SETDB1, SF3B1, SFRP4, SGK1, SH2B3, SIRPA, SIX1, SIX2, SKI, SMAD2, SMAD3, SMAD4, SMARCA4, SMARCB1, SMARCD1, SMARCE1, SMC1A, SMO, SOCS1, SOX2, SOX21, SPEN, SPOP, SRC, SRSF2, STAG1, STAG2, STAT3
STK11, SUB1, SUFU, TBL1XR1, TBX3, TEC, TENT5C, TERT, TET2, TGFBR2, TMEM127, TMSB4X, TNC, TNFAIP3, TNFRSF14, TRAF7, TRRAP, TSC1, TSC2, TSHR, U2AF1, UBR5, USP44, USP8, VHL, WAS, WNK2, WRN, XPA, XPC, XPO1, ZEB1, ZFHX3, ZMYM3, ZNF429, ZNF479, ZNRF3, ZRSR2

Category: ()